CMP-3-deoxy-D-manno-octulosonate biosynthesis in Francisella tularensis subsp. holarctica (strain LVS)

Class: Nucleotide-sugar biosynthesis

Sub-pathway: CMP-3-deoxy-D-manno-octulosonate from 3-deoxy-D-manno-octulosonate and CTP
Step 1 of 1: 3-deoxy-manno-octulosonate cytidylyltransferase, gene kdsB (FTL_1399), UniProt Q2A2J8, EC 2.7.7.38
  3-deoxy-alpha-D-manno-oct-2-ulosonate + CTP = CMP-3-deoxy-beta-D-manno-octulosonate + diphosphate [RHEA:23448]
  Location: Cytoplasm
  Evidence for the pathway: by sequence model
